Steroidogenesis in murine fetal testes
Development, function and fate of fetal Leydig cells. Qing Wen, et al. Semin Cell Dev Biol. ;59:89-98. PMC5016207, F1

Steroidogenesis in murine fetal testes. (A) A schematic drawing that illustrates the synthetic pathway from cholesterol to androstenedione (adione) in murine fetal Leydig cells (FLCs). Steroidogenic acute regulatory protein (StAR) transfers cholesterol from the outer to the inner mitochondrial membrane, where the enzyme P450 side-chain cleavage (P450scc) resides. Thereafter, pregnenolone (P5) is transferred to smooth endoplasmic reticulum, where androstenedione is synthesized. Reaction 1 mediated by P450scc; reaction 2, 3β-hydroxysteroid dehydrogenase (3β-HSD); and reaction 3, cytochrome P450 17β-hydroxylase (P450c17). (B) The synthetic pathway from androstenedione to testosterone (T) in murine fetal Sertoli cells. Reaction 4, mediated by 17β-hydroxysteroid dehydrogenase (17β-HSD). Since 17β-HSD is not expressed in mouse FLCs but fetal Sertoli cells (FSCs), reaction 4 takes place only in FSCs to produce T in immature mice. P5, pregnenolone; P4, progesterone; 17OHP4, 17β-hydroxyprogesterone; 17OHP5, 17β-hydroxypregnenolone; adione, androstenedione; T, testosterone. GC, germ cell; FSC, fetal Sertoli cell; FLC, fetal Leydig cell; PMC, peritubular myoid cell; AR, androgen receptor; BM, basal membrane; VEC, vascular endothelial cell.
